urea-1,3-dicarboxylate (cpd38312) in ModelSEED biochemistry

formula C3H2N2O5, charge -2; SMILES O=C([O-])NC(=O)NC(=O)[O-]; InChIKey OBMKNHGTYMWONF-UHFFFAOYSA-L

Synonyms: 1,3-dicarboxyurea; carbonyldicarbamate

MetaCyc CPD-21688; ChEBI 142865

Formed in:
- H2O + 1-carboxybiuret => NH3 + urea-1,3-dicarboxylate (rxn54571)
Consumed in:
- H+ + urea-1,3-dicarboxylate => CO2 + Allophanate (rxn58749)